Relations of Homo sapiens F11-AS1 in Comparative Toxicogenomics Database, through Pathway Commons

F11-AS1 is affected by N,N-diethyl-m-toluamide [PMID 28991164]; Nor-9-carboxy-delta9-THC [PMID 30521419]; aflatoxin B1 [PMID 30157460]; bisphenol A [PMID 31601247]; cadmium atom [PMID 35301059]; fipronil [PMID 28991164].